nutlin 3 (part 4 of 5)
Homo sapiens, Comparative Toxicogenomics Database, MeSH C482205

- [Dactinomycin co-treated with nutlin 3] results in increased expression of OTUD1 mRNA (PMID 38460933)
- [Dactinomycin co-treated with nutlin 3] results in increased expression of OXR1 mRNA (PMID 38460933)
- [Dactinomycin co-treated with nutlin 3] results in increased secretion of OXSR1 protein (PMID 38460933)
- [Dactinomycin co-treated with nutlin 3] results in increased expression of P2RY6 mRNA (PMID 38460933)
- [Dactinomycin co-treated with nutlin 3] results in increased secretion of PA2G4 protein (PMID 38460933)
- [Dactinomycin co-treated with nutlin 3] results in increased secretion of PAFAH1B2 protein (PMID 38460933)
- [Dactinomycin co-treated with nutlin 3] results in increased secretion of PAFAH1B3 protein (PMID 38460933)
- [Dactinomycin co-treated with nutlin 3] results in increased secretion of PAICS protein (PMID 38460933)
- [Dactinomycin co-treated with nutlin 3] results in increased expression of PAK3 mRNA (PMID 38460933)
- [Dactinomycin co-treated with nutlin 3] results in increased expression of PALMD mRNA (PMID 38460933)
- [Dactinomycin co-treated with nutlin 3] results in increased expression of PANK1 mRNA (PMID 38460933)
- [Dactinomycin co-treated with nutlin 3] results in increased expression of and results in increased secretion of PAPSS1 protein (PMID 38460933)
- [Dactinomycin co-treated with nutlin 3] results in increased expression of PAQR7 mRNA (PMID 38460933)
- [Dactinomycin co-treated with nutlin 3] results in increased expression of PARD6G mRNA (PMID 38460933)
- [Dactinomycin co-treated with nutlin 3] results in increased secretion of PARP1 protein (PMID 38460933)
- TP53 mutant form inhibits the reaction [nutlin 3 results in increased cleavage of PARP1 protein] (PMID 22260869)
- [Dactinomycin co-treated with nutlin 3] results in increased expression of PARP3 mRNA (PMID 38460933)
- [Dactinomycin co-treated with nutlin 3] results in increased expression of PAX9 mRNA (PMID 38460933)
- [Dactinomycin co-treated with nutlin 3] results in increased secretion of PBDC1 protein (PMID 38460933)
- [Dactinomycin co-treated with nutlin 3] results in increased secretion of PBXIP1 protein (PMID 38460933)
- [Dactinomycin co-treated with nutlin 3] results in increased secretion of PCBD1 protein (PMID 38460933)
- [Dactinomycin co-treated with nutlin 3] results in increased secretion of PCBP1 protein (PMID 38460933)
- [Dactinomycin co-treated with nutlin 3] results in increased secretion of PCBP2 protein (PMID 38460933)
- [Dactinomycin co-treated with nutlin 3] results in increased expression of PCDHB6 mRNA (PMID 38460933)
- [Dactinomycin co-treated with nutlin 3] results in increased secretion of PCNA protein (PMID 38460933)
- [Dactinomycin co-treated with nutlin 3] results in increased expression of PCSK9 mRNA (PMID 38460933)
- [Dactinomycin co-treated with nutlin 3] results in increased expression of PDE2A mRNA (PMID 38460933)
- [Dactinomycin co-treated with nutlin 3] results in increased expression of PDE4C mRNA (PMID 38460933)
- [Dactinomycin co-treated with nutlin 3] results in increased secretion of PDHA1 protein (PMID 38460933)
- [Dactinomycin co-treated with nutlin 3] results in increased secretion of PDLIM1 protein (PMID 38460933)
- [Dactinomycin co-treated with nutlin 3] results in increased secretion of PDLIM7 protein (PMID 38460933)
- [Dactinomycin co-treated with nutlin 3] results in increased secretion of PDXK protein (PMID 38460933)
- [Dactinomycin co-treated with nutlin 3] results in increased secretion of PFKP protein (PMID 38460933)
- [Dactinomycin co-treated with nutlin 3] results in increased secretion of PFN1 protein (PMID 38460933)
- [Dactinomycin co-treated with nutlin 3] results in increased secretion of PFN2 protein (PMID 38460933)
- [Dactinomycin co-treated with nutlin 3] results in increased secretion of PGAM1 protein (PMID 38460933)
- [Dactinomycin co-treated with nutlin 3] results in increased expression of PGAP1 mRNA (PMID 38460933)
- [Dactinomycin co-treated with nutlin 3] results in increased expression of PGF mRNA (PMID 38460933)
- [Dactinomycin co-treated with nutlin 3] results in increased secretion of PGK1 protein (PMID 38460933)
- [Dactinomycin co-treated with nutlin 3] results in increased secretion of PGLS protein (PMID 38460933)
- [Dactinomycin co-treated with nutlin 3] results in increased secretion of PHAX protein (PMID 38460933)
- [Dactinomycin co-treated with nutlin 3] results in increased secretion of PHPT1 protein (PMID 38460933)
- [Dactinomycin co-treated with nutlin 3] results in increased expression of PI4K2A mRNA (PMID 38460933)
- [Dactinomycin co-treated with nutlin 3] results in increased secretion of PICALM protein (PMID 38460933)
- [Dactinomycin co-treated with nutlin 3] results in increased expression of PIK3AP1 mRNA (PMID 38460933)
- [Dactinomycin co-treated with nutlin 3] results in increased expression of PIK3IP1 mRNA (PMID 38460933)
- [Dactinomycin co-treated with nutlin 3] results in increased expression of PIM2 mRNA (PMID 38460933)
- [Dactinomycin co-treated with nutlin 3] results in increased secretion of PIN4 protein (PMID 38460933)
- [Dactinomycin co-treated with nutlin 3] results in increased secretion of PKM protein (PMID 38460933)
- [Dactinomycin co-treated with nutlin 3] results in increased expression of PLA2G4C mRNA (PMID 38460933)
- [Dactinomycin co-treated with nutlin 3] results in increased secretion of PLAA protein (PMID 38460933)
- [Dactinomycin co-treated with nutlin 3] results in increased expression of PLAT mRNA (PMID 38460933)
- [Dactinomycin co-treated with nutlin 3] results in increased secretion of PLAT protein (PMID 38460933)
- [Dactinomycin co-treated with nutlin 3] results in increased expression of PLCD1 mRNA (PMID 38460933)
- [Dactinomycin co-treated with nutlin 3] results in increased secretion of PLD3 protein (PMID 38460933)
- [Dactinomycin co-treated with nutlin 3] results in increased expression of PLEK mRNA (PMID 38460933)
- [Dactinomycin co-treated with nutlin 3] results in increased expression of PLEKHA8 mRNA (PMID 38460933)
- [Dactinomycin co-treated with nutlin 3] results in increased expression of PLEKHB1 mRNA (PMID 38460933)
- [Dactinomycin co-treated with nutlin 3] results in increased secretion of PLIN2 protein (PMID 38460933)
- [Dactinomycin co-treated with nutlin 3] results in increased secretion of PLIN3 protein (PMID 38460933)
- [Dactinomycin co-treated with nutlin 3] results in increased expression of PLIN4 mRNA (PMID 38460933)
- [Dactinomycin co-treated with nutlin 3] results in increased expression of PLK3 mRNA (PMID 38460933)
- [Dactinomycin co-treated with nutlin 3] results in increased expression of PLLP mRNA (PMID 38460933)
- [Dactinomycin co-treated with nutlin 3] results in increased secretion of PLPBP protein (PMID 38460933)
- [Dactinomycin co-treated with nutlin 3] results in increased secretion of PLRG1 protein (PMID 38460933)
- [Dactinomycin co-treated with nutlin 3] results in increased expression of PMAIP1 mRNA (PMID 38460933)
- [nutlin 3 co-treated with Bortezomib] results in increased expression of PMAIP1 protein (PMID 20850924)
- [nutlin 3 co-treated with Cisplatin] results in increased expression of PMAIP1 mRNA (PMID 21109480)
- [Dactinomycin co-treated with nutlin 3] results in increased expression of PML protein (PMID 38460933)
- [Dactinomycin co-treated with nutlin 3] results in increased secretion of PMM2 protein (PMID 38460933)
- [Dactinomycin co-treated with nutlin 3] results in increased expression of PNCK mRNA (PMID 38460933)
- [Dactinomycin co-treated with nutlin 3] results in increased secretion of PNP protein (PMID 38460933)
- [Dactinomycin co-treated with nutlin 3] results in increased secretion of PNPO protein (PMID 38460933)
- [Dactinomycin co-treated with nutlin 3] results in increased expression of PODNL1 mRNA (PMID 38460933)
- [Dactinomycin co-treated with nutlin 3] results in increased expression of POLH mRNA (PMID 38460933)
- [Dactinomycin co-treated with nutlin 3] results in increased secretion of POLR1C protein (PMID 38460933)
- [Dactinomycin co-treated with nutlin 3] results in increased secretion of POLR2G protein (PMID 38460933)
- [Dactinomycin co-treated with nutlin 3] results in increased secretion of POLR2H protein (PMID 38460933)
- [Dactinomycin co-treated with nutlin 3] results in increased expression of POPDC1 mRNA (PMID 38460933)
- [Dactinomycin co-treated with nutlin 3] results in increased secretion of POR protein (PMID 38460933)
- [Dactinomycin co-treated with nutlin 3] results in increased expression of POU3F1 mRNA (PMID 38460933)
- [Dactinomycin co-treated with nutlin 3] results in increased secretion of PPA1 protein (PMID 38460933)
- [Dactinomycin co-treated with nutlin 3] results in increased secretion of PPIA protein (PMID 38460933)
- [Dactinomycin co-treated with nutlin 3] results in increased secretion of PPIE protein (PMID 38460933)
- [Dactinomycin co-treated with nutlin 3] results in increased secretion of PPIL1 protein (PMID 38460933)
- [Dactinomycin co-treated with nutlin 3] results in increased secretion of PPIL3 protein (PMID 38460933)
- [Dactinomycin co-treated with nutlin 3] results in increased secretion of PPM1A protein (PMID 38460933)
- [Dactinomycin co-treated with nutlin 3] results in increased expression of PPM1D mRNA (PMID 38460933)
- [Dactinomycin co-treated with nutlin 3] results in increased secretion of PPME1 protein (PMID 38460933)
- [Dactinomycin co-treated with nutlin 3] results in increased secretion of PPP1CB protein (PMID 38460933)
- [Dactinomycin co-treated with nutlin 3] results in increased expression of PPP1R14C mRNA (PMID 38460933)
- [Dactinomycin co-treated with nutlin 3] results in increased expression of PPP1R3G mRNA (PMID 38460933)
- [Dactinomycin co-treated with nutlin 3] results in increased secretion of PPP2CA protein (PMID 38460933)
- [Dactinomycin co-treated with nutlin 3] results in increased secretion of PPP2R1A protein (PMID 38460933)
- [Dactinomycin co-treated with nutlin 3] results in increased secretion of PPP2R2A protein (PMID 38460933)
- [Dactinomycin co-treated with nutlin 3] results in increased secretion of PPP3CB protein (PMID 38460933)
- [Dactinomycin co-treated with nutlin 3] results in increased secretion of PPP5C protein (PMID 38460933)
- [Dactinomycin co-treated with nutlin 3] results in increased secretion of PPWD1 protein (PMID 38460933)
- [Dactinomycin co-treated with nutlin 3] results in increased expression of PPY mRNA (PMID 38460933)
- [Dactinomycin co-treated with nutlin 3] results in increased secretion of PRCC protein (PMID 38460933)
- [Dactinomycin co-treated with nutlin 3] results in increased secretion of PRCP protein (PMID 38460933)
- [Dactinomycin co-treated with nutlin 3] results in increased expression of PRDM13 mRNA (PMID 38460933)
- [Dactinomycin co-treated with nutlin 3] results in increased secretion of PRDX3 protein (PMID 38460933)
- [Dactinomycin co-treated with nutlin 3] results in increased secretion of PRDX5 protein (PMID 38460933)
- [Dactinomycin co-treated with nutlin 3] results in increased secretion of PRDX6 protein (PMID 38460933)
- [Dactinomycin co-treated with nutlin 3] results in increased secretion of PREP protein (PMID 38460933)
- [Dactinomycin co-treated with nutlin 3] results in increased secretion of PREPL protein (PMID 38460933)
- [Dactinomycin co-treated with nutlin 3] results in increased expression of PRKAB1 mRNA (PMID 38460933)
- [Dactinomycin co-treated with nutlin 3] results in increased expression of PRKAB2 mRNA (PMID 38460933)
- [Dactinomycin co-treated with nutlin 3] results in increased secretion of PRKAR1A protein (PMID 38460933)
- [Dactinomycin co-treated with nutlin 3] results in increased secretion of PRKAR2A protein (PMID 38460933)
- [Dactinomycin co-treated with nutlin 3] results in increased secretion of PRMT1 protein (PMID 38460933)
- [Dactinomycin co-treated with nutlin 3] results in increased secretion of PRMT5 protein (PMID 38460933)
- [Dactinomycin co-treated with nutlin 3] results in increased expression of PRODH mRNA (PMID 38460933)
- [Dactinomycin co-treated with nutlin 3] results in increased expression of PROKR2 mRNA (PMID 38460933)
- [Dactinomycin co-treated with nutlin 3] results in increased secretion of PRPS2 protein (PMID 38460933)
- [Dactinomycin co-treated with nutlin 3] results in increased secretion of PRRC1 protein (PMID 38460933)
- [Dactinomycin co-treated with nutlin 3] results in increased expression of PRSS27 mRNA (PMID 38460933)
- [Dactinomycin co-treated with nutlin 3] results in increased secretion of PSAT1 protein (PMID 38460933)
- [Dactinomycin co-treated with nutlin 3] results in increased secretion of PSIP1 protein (PMID 38460933)
- [Dactinomycin co-treated with nutlin 3] results in increased secretion of PSMB2 protein (PMID 38460933)
- [Dactinomycin co-treated with nutlin 3] results in increased expression of PSMB8 mRNA (PMID 38460933)
- [Dactinomycin co-treated with nutlin 3] results in increased secretion of PSMB9 protein (PMID 38460933)
- [Dactinomycin co-treated with nutlin 3] results in increased secretion of PSMD4 protein (PMID 38460933)
- [Dactinomycin co-treated with nutlin 3] results in increased secretion of PSMD5 protein (PMID 38460933)
- [Dactinomycin co-treated with nutlin 3] results in increased secretion of PSME1 protein (PMID 38460933)
- [Dactinomycin co-treated with nutlin 3] results in increased secretion of PSME3 protein (PMID 38460933)
- [Dactinomycin co-treated with nutlin 3] results in increased secretion of PSPH protein (PMID 38460933)
- [Dactinomycin co-treated with nutlin 3] results in increased expression of PTAFR mRNA (PMID 38460933)
- [Dactinomycin co-treated with nutlin 3] results in increased secretion of PTGES3 protein (PMID 38460933)
- [Dactinomycin co-treated with nutlin 3] results in increased secretion of PTPN11 protein (PMID 38460933)
- [Dactinomycin co-treated with nutlin 3] results in increased secretion of PUDP protein (PMID 38460933)
- [Dactinomycin co-treated with nutlin 3] results in increased secretion of PUF60 protein (PMID 38460933)
- [Dactinomycin co-treated with nutlin 3] results in increased secretion of PUM2 protein (PMID 38460933)
- PVT1 protein inhibits the reaction [nutlin 3 results in increased expression of TP53 protein] (PMID 35213076)
- PVT1 protein inhibits the reaction [nutlin 3 results in increased expression of TP53 protein modified form] (PMID 35213076)
- [Dactinomycin co-treated with nutlin 3] results in increased secretion of PXDN protein (PMID 38460933)
- [Dactinomycin co-treated with nutlin 3] results in increased secretion of PYGB protein (PMID 38460933)
- [Dactinomycin co-treated with nutlin 3] results in increased expression of and results in increased secretion of PYGL protein (PMID 38460933)
- [Dactinomycin co-treated with nutlin 3] results in increased expression of PYHIN1 mRNA (PMID 38460933)
- [Dactinomycin co-treated with nutlin 3] results in increased secretion of QARS1 protein (PMID 38460933)
- [Dactinomycin co-treated with nutlin 3] results in increased secretion of QDPR protein (PMID 38460933)
- [Dactinomycin co-treated with nutlin 3] results in increased expression of QPRT mRNA (PMID 38460933)
- [Dactinomycin co-treated with nutlin 3] results in increased secretion of RAB10 protein (PMID 38460933)
- [Dactinomycin co-treated with nutlin 3] results in increased secretion of RAB11FIP1 protein (PMID 38460933)
- [Dactinomycin co-treated with nutlin 3] results in increased secretion of RAB1B protein (PMID 38460933)
- [Dactinomycin co-treated with nutlin 3] results in increased expression of RAB37 mRNA (PMID 38460933)
- [Dactinomycin co-treated with nutlin 3] results in increased expression of RAB38 mRNA (PMID 38460933)
- [Dactinomycin co-treated with nutlin 3] results in increased expression of RAB39B mRNA (PMID 38460933)
- [Dactinomycin co-treated with nutlin 3] results in increased expression of RAB7L1 mRNA (PMID 38460933)
- [Dactinomycin co-treated with nutlin 3] results in increased secretion of RAC1 protein (PMID 38460933)
- [Dactinomycin co-treated with nutlin 3] results in increased secretion of RALY protein (PMID 38460933)
- [Dactinomycin co-treated with nutlin 3] results in increased secretion of RAN protein (PMID 38460933)
- [Dactinomycin co-treated with nutlin 3] results in increased secretion of RAP2B protein (PMID 38460933)
- [Dactinomycin co-treated with nutlin 3] results in increased expression of RARRES3 mRNA (PMID 38460933)
- [Dactinomycin co-treated with nutlin 3] results in increased secretion of RARS1 protein (PMID 38460933)
- [Dactinomycin co-treated with nutlin 3] results in increased expression of RASAL1 mRNA (PMID 38460933)
- [Dactinomycin co-treated with nutlin 3] results in increased expression of RASD1 mRNA (PMID 38460933)
- [Dactinomycin co-treated with nutlin 3] results in increased expression of RASSF4 mRNA (PMID 38460933)
- [Dactinomycin co-treated with nutlin 3] results in increased expression of RASSF6 mRNA (PMID 38460933)
- [Dactinomycin co-treated with nutlin 3] results in increased secretion of RBM10 protein (PMID 38460933)
- [Dactinomycin co-treated with nutlin 3] results in increased secretion of RBM12 protein (PMID 38460933)
- [Dactinomycin co-treated with nutlin 3] results in increased secretion of RBM25 protein (PMID 38460933)
- [Dactinomycin co-treated with nutlin 3] results in increased expression of RBM38 mRNA (PMID 38460933)
- [Dactinomycin co-treated with nutlin 3] results in increased secretion of RBM4B protein (PMID 38460933)
- [Dactinomycin co-treated with nutlin 3] results in increased secretion of RBMX protein (PMID 38460933)
- [Dactinomycin co-treated with nutlin 3] results in increased secretion of RCC1 protein (PMID 38460933)
- [Dactinomycin co-treated with nutlin 3] results in increased secretion of RCC2 protein (PMID 38460933)
- [Dactinomycin co-treated with nutlin 3] results in increased expression of RCOR2 mRNA (PMID 38460933)
- [Dactinomycin co-treated with nutlin 3] results in increased expression of RCSD1 mRNA (PMID 38460933)
- [Dactinomycin co-treated with nutlin 3] results in increased expression of RDH10 mRNA (PMID 38460933)
- [Dactinomycin co-treated with nutlin 3] results in increased expression of REEP2 mRNA (PMID 38460933)
- [Dactinomycin co-treated with nutlin 3] results in increased expression of RERG mRNA (PMID 38460933)
- [Dactinomycin co-treated with nutlin 3] results in increased expression of and results in increased secretion of RETSAT protein (PMID 38460933)
- [Dactinomycin co-treated with nutlin 3] results in increased expression of RETSAT mRNA (PMID 38460933)
- [Dactinomycin co-treated with nutlin 3] results in increased secretion of RFC2 protein (PMID 38460933)
- [Dactinomycin co-treated with nutlin 3] results in increased secretion of RFC4 protein (PMID 38460933)
- [Dactinomycin co-treated with nutlin 3] results in increased expression of RGMA mRNA (PMID 38460933)
- [Dactinomycin co-treated with nutlin 3] results in increased expression of RGS16 mRNA (PMID 38460933)
- [Dactinomycin co-treated with nutlin 3] results in increased expression of RGS2 mRNA (PMID 38460933)
- [Dactinomycin co-treated with nutlin 3] results in increased expression of RHOC mRNA (PMID 38460933)
- [Dactinomycin co-treated with nutlin 3] results in increased expression of RHOD mRNA (PMID 38460933)
- [Dactinomycin co-treated with nutlin 3] results in increased expression of RIIAD1 mRNA (PMID 38460933)
- [Dactinomycin co-treated with nutlin 3] results in increased expression of RILPL2 mRNA (PMID 38460933)
- [Dactinomycin co-treated with nutlin 3] results in increased expression of RINL mRNA (PMID 38460933)
- [Dactinomycin co-treated with nutlin 3] results in increased expression of RNF144B mRNA (PMID 38460933)
- [Dactinomycin co-treated with nutlin 3] results in increased expression of RNF19B mRNA (PMID 38460933)
- [Dactinomycin co-treated with nutlin 3] results in increased secretion of RNPEP protein (PMID 38460933)
- [Dactinomycin co-treated with nutlin 3] results in increased expression of RO60 protein (PMID 38460933)
- [Dactinomycin co-treated with nutlin 3] results in increased expression of ROM1 mRNA (PMID 38460933)
- [Dactinomycin co-treated with nutlin 3] results in increased secretion of RPAP3 protein (PMID 38460933)
- [Dactinomycin co-treated with nutlin 3] results in increased expression of RPL13A mRNA (PMID 38460933)
- [Dactinomycin co-treated with nutlin 3] results in increased secretion of RPL22 protein (PMID 38460933)
- [Dactinomycin co-treated with nutlin 3] results in increased secretion of RPL24 protein (PMID 38460933)
- [Dactinomycin co-treated with nutlin 3] results in increased secretion of RPL28 protein (PMID 38460933)
- [Dactinomycin co-treated with nutlin 3] results in increased secretion of RPL7A protein (PMID 38460933)
- [Dactinomycin co-treated with nutlin 3] results in increased secretion of RPN1 protein (PMID 38460933)
- [Dactinomycin co-treated with nutlin 3] results in increased secretion of RPS10 protein (PMID 38460933)
- [Dactinomycin co-treated with nutlin 3] results in increased secretion of RPS13 protein (PMID 38460933)
- [Dactinomycin co-treated with nutlin 3] results in increased secretion of RPS15A protein (PMID 38460933)
- [Dactinomycin co-treated with nutlin 3] results in increased secretion of RPS18 protein (PMID 38460933)
- [Dactinomycin co-treated with nutlin 3] results in increased secretion of RPS2 protein (PMID 38460933)
- [Dactinomycin co-treated with nutlin 3] results in increased secretion of RPS20 protein (PMID 38460933)
- [Dactinomycin co-treated with nutlin 3] results in increased secretion of RPS23 protein (PMID 38460933)
- [Dactinomycin co-treated with nutlin 3] results in increased secretion of RPS26 protein (PMID 38460933)
- [Dactinomycin co-treated with nutlin 3] results in increased secretion of RPS4X protein (PMID 38460933)
- [Dactinomycin co-treated with nutlin 3] results in increased expression of RRAD mRNA (PMID 38460933)
- [Dactinomycin co-treated with nutlin 3] results in increased secretion of RRAD protein (PMID 38460933)
- [Dactinomycin co-treated with nutlin 3] results in increased secretion of RRM1 protein (PMID 38460933)
- [Dactinomycin co-treated with nutlin 3] results in increased expression of and results in increased secretion of RRM2B protein (PMID 38460933)
- [Dactinomycin co-treated with nutlin 3] results in increased expression of RRM2B mRNA (PMID 38460933)
- [Dactinomycin co-treated with nutlin 3] results in increased secretion of RTCA protein (PMID 38460933)
- [Dactinomycin co-treated with nutlin 3] results in increased secretion of RTCB protein (PMID 38460933)
- [Dactinomycin co-treated with nutlin 3] results in increased secretion of RUVBL1 protein (PMID 38460933)
- [Dactinomycin co-treated with nutlin 3] results in increased expression of S100A10 protein (PMID 38460933)
- [Dactinomycin co-treated with nutlin 3] results in increased secretion of S100A13 protein (PMID 38460933)
- [Dactinomycin co-treated with nutlin 3] results in increased secretion of S100A4 protein (PMID 38460933)
- [Dactinomycin co-treated with nutlin 3] results in increased secretion of S100P protein (PMID 38460933)
- [Dactinomycin co-treated with nutlin 3] results in increased secretion of SAFB protein (PMID 38460933)
- [Dactinomycin co-treated with nutlin 3] results in increased secretion of SAR1A protein (PMID 38460933)
- [Dactinomycin co-treated with nutlin 3] results in increased secretion of SARS1 protein (PMID 38460933)
- [Dactinomycin co-treated with nutlin 3] results in increased expression of and results in increased secretion of SARS2 protein (PMID 38460933)
- [Dactinomycin co-treated with nutlin 3] results in increased expression of SAT2 mRNA (PMID 38460933)
- [Dactinomycin co-treated with nutlin 3] results in increased expression of SBK1 mRNA (PMID 38460933)
- [Dactinomycin co-treated with nutlin 3] results in increased expression of SCARB2 protein (PMID 38460933)
- [Dactinomycin co-treated with nutlin 3] results in increased expression of SCGB1D2 mRNA (PMID 38460933)
- [Dactinomycin co-treated with nutlin 3] results in increased expression of SCN3B mRNA (PMID 38460933)
- [Dactinomycin co-treated with nutlin 3] results in increased secretion of SCP2 protein (PMID 38460933)
- [Dactinomycin co-treated with nutlin 3] results in increased expression of SDC3 mRNA (PMID 38460933)
- [Dactinomycin co-treated with nutlin 3] results in increased expression of SDC4 protein (PMID 38460933)
- [Dactinomycin co-treated with nutlin 3] results in increased secretion of SEC13 protein (PMID 38460933)
- [Dactinomycin co-treated with nutlin 3] results in increased secretion of SEC16A protein (PMID 38460933)
- [Dactinomycin co-treated with nutlin 3] results in increased secretion of SEC24C protein (PMID 38460933)
- [Dactinomycin co-treated with nutlin 3] results in increased secretion of SEC31A protein (PMID 38460933)
- [Dactinomycin co-treated with nutlin 3] results in increased secretion of SEMA3B protein (PMID 38460933)
- [Dactinomycin co-treated with nutlin 3] results in increased expression of SEMA3G mRNA (PMID 38460933)
- [Dactinomycin co-treated with nutlin 3] results in increased secretion of SEPHS1 protein (PMID 38460933)
- [Dactinomycin co-treated with nutlin 3] results in increased expression of SEPT3 mRNA (PMID 38460933)
- [Dactinomycin co-treated with nutlin 3] results in increased expression of SEPT4 mRNA (PMID 38460933)
- [Dactinomycin co-treated with nutlin 3] results in increased secretion of SEPTIN10 protein (PMID 38460933)
- [Dactinomycin co-treated with nutlin 3] results in increased secretion of SEPTIN11 protein (PMID 38460933)
- [Dactinomycin co-treated with nutlin 3] results in increased secretion of SEPTIN2 protein (PMID 38460933)
- [Dactinomycin co-treated with nutlin 3] results in increased expression of SEPTIN5 mRNA (PMID 38460933)
- [Dactinomycin co-treated with nutlin 3] results in increased secretion of SEPTIN7 protein (PMID 38460933)
- [Dactinomycin co-treated with nutlin 3] results in increased secretion of SEPTIN8 protein (PMID 38460933)
- [Dactinomycin co-treated with nutlin 3] results in increased expression of SERPINA1 mRNA (PMID 38460933)
- [Dactinomycin co-treated with nutlin 3] results in increased secretion of SERPINB1 protein (PMID 38460933)
- [Dactinomycin co-treated with nutlin 3] results in increased expression of SERPINB5 mRNA (PMID 38460933)
- [Dactinomycin co-treated with nutlin 3] results in increased secretion of SERPINB6 protein (PMID 38460933)
- [Dactinomycin co-treated with nutlin 3] results in increased expression of SERTAD1 mRNA (PMID 38460933)
- [Dactinomycin co-treated with nutlin 3] results in increased expression of SESN2 mRNA (PMID 38460933)
- nutlin 3 inhibits the reaction [[Ascorbic Acid co-treated with Zinc Acetate co-treated with motexafin gadolinium] results in decreased expression of SESN2 mRNA] (PMID 20530418)
- [Dactinomycin co-treated with nutlin 3] results in increased secretion of SETD6 protein (PMID 38460933)
- [Dactinomycin co-treated with nutlin 3] results in increased secretion of SETD7 protein (PMID 38460933)
- [Dactinomycin co-treated with nutlin 3] results in increased secretion of SF1 protein (PMID 38460933)
- [Dactinomycin co-treated with nutlin 3] results in increased secretion of SF3A1 protein (PMID 38460933)
- [Dactinomycin co-treated with nutlin 3] results in increased secretion of SF3A3 protein (PMID 38460933)
- [Dactinomycin co-treated with nutlin 3] results in increased secretion of SF3B2 protein (PMID 38460933)
- [Dactinomycin co-treated with nutlin 3] results in increased secretion of SF3B6 protein (PMID 38460933)
- [Dactinomycin co-treated with nutlin 3] results in increased expression of SFN mRNA (PMID 38460933)
- [Dactinomycin co-treated with nutlin 3] results in increased secretion of SFN protein (PMID 38460933)
- [Dactinomycin co-treated with nutlin 3] results in increased expression of SH2D2A mRNA (PMID 38460933)
- [Dactinomycin co-treated with nutlin 3] results in increased secretion of SH3BGRL protein (PMID 38460933)
- [Dactinomycin co-treated with nutlin 3] results in increased secretion of SH3GL1 protein (PMID 38460933)
- [Dactinomycin co-treated with nutlin 3] results in increased expression of SHE mRNA (PMID 38460933)
- [Dactinomycin co-treated with nutlin 3] results in increased secretion of SHMT2 protein (PMID 38460933)
- [Dactinomycin co-treated with nutlin 3] results in increased secretion of SIAE protein (PMID 38460933)
- [Dactinomycin co-treated with nutlin 3] results in increased expression of SIRT2 mRNA (PMID 38460933)
- [Dactinomycin co-treated with nutlin 3] results in increased expression of SIRT4 mRNA (PMID 38460933)
- [Dactinomycin co-treated with nutlin 3] results in increased secretion of SKP1 protein (PMID 38460933)
